Participants:
- (2R)-hydroxy-3-methylpentanoate [(2R)-hydroxy-3-methylvalerate]: CHEBI:232388; formula C6H11O3, charge -1; SMILES CCC(C)[C@@H](O)C(=O)[O-]
- FAD [FAD(3−)]: CHEBI:57692; formula C27H30N9O15P2, charge -3; SMILES Cc1cc2nc3c(=O)[n-]c(=O)nc-3n(C[C@H](O)[C@H](O)[C@H](O)COP(=O)([O-])OP(=O)([O-])OC[C@H]3O[C@@H](n4cnc5c(N)ncnc54)[C@H](O)[C@@H]3O)c2cc1C
- H(+) [hydron]: CHEBI:15378; formula H, charge 1; SMILES [H+]
- 3-methyl-2-oxopentanoate [3-methyl-2-oxovalerate]: CHEBI:28654; formula C6H9O3, charge -1; SMILES CCC(C)C(=O)C(=O)[O-]
- FADH2 [FADH2(2−)]: CHEBI:58307; formula C27H33N9O15P2, charge -2; SMILES Cc1cc2c(cc1C)N(C[C@H](O)[C@H](O)[C@H](O)COP(=O)([O-])OP(=O)([O-])OC[C@H]1O[C@@H](n3cnc4c(N)ncnc43)[C@H](O)[C@@H]1O)c1[nH]c(=O)[nH]c(=O)c1N2
Reaction SMILES (left to right): CCC(C)[C@@H](O)C(=O)[O-].CC1=CC2=C(C=C1C)N(C[C@H](O)[C@H](O)[C@H](O)COP(=O)([O-])OP(=O)([O-])OC[C@H]1O[C@@H](N3C=NC4=C3N=CN=C4N)[C@H](O)[C@@H]1O)C1=NC(=O)[N-]C(=O)C1=N2.[H+]>>CCC(C)C(=O)C(=O)[O-].CC1=CC2=C(C=C1C)N(C[C@H](O)[C@H](O)[C@H](O)COP(=O)([O-])OP(=O)([O-])OC[C@H]1O[C@@H](N3C=NC4=C3N=CN=C4N)[C@H](O)[C@@H]1O)C1=C(N2)C(=O)NC(=O)N1
Status: approved, chemically balanced.

Enzymes curated in Swiss-Prot (3 proteins, 3 organisms):
- Mus musculus (Mouse): Ldhd, D-lactate dehydrogenase, mitochondrial (Q7TNG8; physiological direction left-to-right; experimental; PMID:37863926)
- Danio rerio (Zebrafish) (Brachydanio rerio): ldhd, D-lactate dehydrogenase, mitochondrial (F1QXM5; physiological direction left-to-right; by similarity)
- Homo sapiens (Human): LDHD, D-lactate dehydrogenase, mitochondrial (Q86WU2; physiological direction left-to-right; by similarity)

Literature: PMID:37863926

These participants make up RHEA:82503: (2R)-hydroxy-3-methylpentanoate + FAD + H(+) = 3-methyl-2-oxopentanoate + FADH2
Gene Ontology function: GO:0140174 (2R)-2-hydroxycarboxylate dehydrogenase activity
Specific form of: a (2R)-2-hydroxycarboxylate + FAD + H(+) = a 2-oxocarboxylate + FADH2 (RHEA:82511)
